Pathway figure: Correction: Pande et al. Nitric Oxide Signaling and Its Association with Ubiquitin-Mediated Proteasomal Degradation in Plants. Int. J. Mol. Sci. 2022, 23, 1657
Paper: Correction: Pande et al. Nitric Oxide Signaling and Its Association with Ubiquitin-Mediated Proteasomal Degradation in Plants. Int. J. Mol. Sci. 2022, 23, 1657. Anjali Pande, et al. Int J Mol Sci. 2022 May;23(10):5628. PMC9146297, F1

Caption: An exemplified model for understanding the N-degron pathway involving ubiquitin proteasomal degradation of ERF-VII (for example, RELATED TO AP2 3, RAP2.3) TF as a part of the NO sensing mechanism in plants. The N-terminal methionine is cleaved by MAPs exposing the second residue, cysteine (Cys). Cysteine gets oxidized by the action of PCOs. In this step, the role of NO is also reported, so possible NO-mediated oxidation of cysteine residue via PTMs still needs to be explored. The oxidized cysteine (Cys*) of the target protein then undergoes arginylation by Arg-tRNA and is catalyzed by ATE1, which helps in its recognition by PRT6 N-recognin for its ubiquitin-mediated proteolysis. MAPs—aminopeptidases; PCOs—plant cysteine oxidases; PTMs—post-translational modifications; ATE1—arginyl-transferases; PRT6—proteolysis 6 E3 ligases. The model structure of RAP2.3 was obtained from UniProt (https://www.uniprot.org/uniprot/P42736#structure accessed on 19 December 2021). The structure of Arg-tRNAArg and ATE1 is reprinted (adapted) with permission from [].
